Acetyl-CoA biosynthesis in Staphylococcus aureus (strain Mu3 / ATCC 700698)

Class: Metabolic intermediate biosynthesis

Sub-pathway: acetyl-CoA from acetate
Step 1 of 2: Acetate kinase, gene ackA (SAHV_1697), UniProt A7X3E0, EC 2.7.2.1
  acetate + ATP = acetyl phosphate + ADP [RHEA:11352]
  Cofactors: Mg(2+), Mn(2+)
  Location: Cytoplasm
  Evidence for the pathway: by sequence model
